Pathway figure: Image above illustrates the signaling pathway of the CLR-RAMP1 complex by CGRP activation in the cytotoxic T cell
Paper: Neuroinflammation and RAMP1: the Role of the Peripheral and Central Nervous System in Tumor Progression. Pedro Daniel Moumesso  Cavalcante, et al. Cell Biochem Biophys. 2026 Feb 6;84(2). PMC13233887, F2
Text mining of the figure suggests these Homo sapiens genes: CAMP

Caption: The image above illustrates the signaling pathway of the CLR-RAMP1 complex by CGRP activation in the cytotoxic T cell. The result of transduction cascade is increased transcription of inflammatory cytokines in the cell, such as IFN-y and TNF-a. Created with BioRender
